Hyocholic acid and glycemic regulation: comments on ‘Hyocholic acid species improve glucose homeostasis through a distinct TGR5 and FXR signaling mechanism’
Hyocholic acid and glycemic regulation: comments on ‘Hyocholic acid species improve glucose homeostasis through a distinct TGR5 and FXR signaling mechanism’. Wei Jia, et al. J Mol Cell Biol. 2021 Jun;13(6):460-462. PMC8436671, F1

The effects of BA-activated TGR5 signaling and BA-inhibited FXR signaling in enteroendocrine L cells. L cells produce and secrete important hormones that affect energy metabolism and preserve pancreatic β-cell function. (A) In L cells, TGR5 is coupled to Gαs G-proteins. HCA species are found to be an agonist for TGR5 and act to promote the secretion of GLP-1, an incretin that has important effects on glucose homeostasis. Gαs protein coupling to BA-activated TGR5 results in the recruitment of adenyl cyclase, which subsequently activates cAMP to increase intracellular Ca2+ via the protein kinase A (PKA) or guanine nucleotide exchange factor (Epac) pathway and ultimately increases the secretion of GLP-1. An assay was performed, which detected increased production of cAMP upon treatment with HCA species, thus indicating that HCA species were the agonist for TGR5 (). (B) HCA species are shown to be the L-cell FXR antagonist by their ability to reverse the inhibition of proglucagon transcription that leads to decreased GLP-1 production and secretion and also by being able to downregulate the expression of SHP, a downstream target of FXR. CDCA, an FXR agonist, gave opposite effects (). ASBT, apical sodium-dependent bile acid transporter; ATP, adenosine triphosphate; ER, endoplasmic reticulum; FGF15/19, fibroblast growth factor 15/19; RYR, ryanodine receptor.
